Aminoglutethimide
Mus musculus, Comparative Toxicogenomics Database, MeSH D000616

Aminoglutethimide results in increased expression of mRNA:
- Star (PMID 10960482)

Interactions in context:
- Aminoglutethimide inhibits the reaction [[FSHB protein co-treated with LHB protein co-treated with Testosterone] results in increased abundance of Acetaldehyde] (PMID 22285649)
